Pathway figure: Proposed model of the interaction of leucine, metformin, and sildenafil on the AMPK/Sirt1/eNOS network
Paper: A Combination of Leucine, Metformin, and Sildenafil Treats Nonalcoholic Fatty Liver Disease and Steatohepatitis in Mice. Antje Bruckbauer, et al. Int J Hepatol. 2016;2016:9185987. PMC5155097, Figure 12
Candidate Homo sapiens genes, from OCR of the figure and alias matching: PRKAA1, PRKAG3, PRKAG2, NT5C2, NOS3, SGCB, PRKG1, PRKAA2, PRKAB1, PRKAG1, PRKAB2

Caption: Proposed model of the interaction of leucine, metformin, and sildenafil on the AMPK/Sirt1/eNOS network. AMPK, Sirt1, and eNOS are nutrient sensors responsive to caloric restriction, regulating energy metabolism in an interacting network. In addition, they prevent inflammation and reduce oxidative stress and proliferation, the key factors for the progression of NAFLD to NASH. Leucine and metformin synergistically activate the AMPK/Sirt1 pathway while sildenafil contributes to further stimulation through activation of eNOS. Moreover, sildenafil's inhibition of PDE5 results in concomitant activation of the cGMP-dependent protein kinases (PKGs). These integrated effects result in reduction of hepatic lipid accumulation, hepatic inflammation and injury, and subsequently reduction of fibrosis.
